Itgav+Itgb3
Organism: Mus musculus

Receptors in cell-cell communication lists:
- Adgra2 (Adhesion G protein-coupled receptor A2): listed by CellChatDB v2; ADGRA signalling; cell-cell contact; PMID 31462748
- Adgre5 (Adhesion G protein-coupled receptor E5): listed by CellChatDB v2; ADGRE signalling; cell-cell contact; PMID 31462748
- Icam4 (Intercellular adhesion molecule 4): listed by Baccin 2020; membrane ligand; curators' verdict: correct; PMID 16988024
- Pecam1 (Platelet endothelial cell adhesion molecule): listed by Baccin 2020; membrane ligand; curators' verdict: correct; PMID 7542249